Metabolic network map displays the 2D 1H-13C-HSQC time zero absolute metabolite concentration differences between M
Assessment of metabolic changes in Mycobacterium smegmatis wild type and alr mutant strains: evidence for a new pathway of D-alanine biosynthesis. Darrell D. Marshall, et al. J Proteome Res. 2017 Mar 3;16(3):1270-1279. PMC6599645, F4

(A) Metabolic network map displays the 2D 1H-13C-HSQC time zero absolute metabolite concentration differences between M. smegmatis wild type mc2155 and alr insertion mutant TAM23 grown in MADC media and treated at mid exponential phase with [13C2]-D-alanine. A positive blue bar indicates a concentration increase in mc2155 relative to TAM23. A negative red bar indicates a concentration decrease in mc2155 relative to TAM23. The plotted concentrations are on a µM scale and the error bars represent standard deviations. Metabolites highlighted in magenta exhibited a reversal in concentration depending on whether media were supplemented with or without D-alanine from the 1D 1H NMR experiments and . L-alanine dehydrogenase (ALD), highlighted in red, was overexpressed in TAM23 relative to mc2155. The dark arrows identify the primary carbon flux pathway, blue arrows represent a hypothetical pathway for D-alanine biosynthesis that is depicted in detail in (B), and the dotted lines represent established alternative routes. (B) Metabolic network summarizing the 1D 1H NMR data and the L-D amino acid pools (see and ) comparing mc2155 with TAM23 from cultures without supplemental D-alanine. Metabolites colored blue were observed to increase in mc2155 relative to TAM23. Diagram adapted from Halouska et al. 2014.
